Curated chemical-gene interactions, Comparative Toxicogenomics Database
Organism: Trachemys scripta

Interactions in context:
- [Hydrogen Peroxide co-treated with the compound] results in increased cleavage of PRNP protein (PMID 16595185)

Compound: Copper (MeSH D003300)
